Relations of Homo sapiens parathion-methyl in HumanCyc, through Pathway Commons
The pairs below are inferred automatically from reactions and complexes. Any citations are for those, not for the pair itself.

parathion-methyl is used to produce 4-nitrophenolate; Dimethylthiophosphate.